EC 3.1.3.64: phosphatidylinositol-3-phosphatase

Other names: D-myo-inositol-1,3-bisphosphate 3-phosphohydrolase; inositol-1,3-bisphosphate 3-phosphatase; inositol 1,3-bisphosphate phosphatase; inositol-polyphosphate 3-phosphatase; phosphatidyl-3-phosphate 3-phosphohydrolase
Class: Hydrolases (EC 3.-.-.-) > Acting on ester bonds (EC 3.1.-.-) > Phosphoric monoester hydrolases (EC 3.1.3.-)
Reaction catalysed:
- a 1,2-diacyl-sn-glycero-3-phospho-(1D-myo-inositol-3-phosphate) + H2O = a 1,2-diacyl-sn-glycero-3-phospho-(1D-myo-inositol) + phosphate
Rhea reactions: a 1,2-diacyl-sn-glycero-3-phospho-(1D-myo-inositol-3-phosphate) + H2O = a 1,2-diacyl-sn-glycero-3-phospho-(1D-myo-inositol) + phosphate (RHEA:12316)
Comments:
- This enzyme still works when the 2,3-bis(acyloxy)propyl group is removed, i.e., it hydrolyzes Ins(1,3)P2 to Ins-1-P.
- Formerly EC 3.1.3.65.
Cofactors recorded on its proteins: Mg(2+) (1), a metal cation (1)

Swiss-Prot proteins (21 in 14 organisms):
- Arabidopsis thaliana (Mouse-ear cress): MTM1 (F4J3T8), MTM2 (F4JWB3), SAC1 (Q7XZU3)
- Bacteroides thetaiotaomicron (strain ATCC 29148 / DSM 2079 / JCM 5827 / CCUG 10774 / NCTC 10582 / VPI-5482 / E50): BT_1525 (Q8A7J9)
- Bos taurus (Bovine): SACM1L (A6QL88)
- Danio rerio (Zebrafish) (Brachydanio rerio): sacm1la (A4VCH0), sacm1lb (A1L244)
- Dictyostelium discoideum (Social amoeba): sac1 (Q55AW9)
- Drosophila melanogaster (Fruit fly): Sac1 (Q9W0I6)
- Homo sapiens (Human): MTMR7 (Q9Y216), SACM1L (Q9NTJ5)
- Mus musculus (Mouse): Mtmr7 (Q9Z2C9), Sacm1l (Q9EP69)
- Mycobacterium tuberculosis (strain ATCC 25618 / H37Rv): sapM (O53361)
- Pongo abelii (Sumatran orangutan) (Pongo pygmaeus abelii): MTMR7 (Q5R6F6), SACM1L (Q5R921)
- Rattus norvegicus (Rat): Sacm1l (Q9ES21)
- Saccharomyces cerevisiae (strain ATCC 204508 / S288c) (Baker's yeast): SAC1 (P32368), YMR1 (P47147)
- Schizosaccharomyces pombe (strain 972 / ATCC 24843) (Fission yeast): SPAC19A8.03 (O13819)
- Xenopus laevis (African clawed frog): sacm1l (Q6GM29)
